# Common cold
KEGG disease H02442
Category: Viral infectious disease

The common cold is a viral infection of the upper respiratory tract. Many types of viruses can cause a common cold, with rhinoviruses being the most common. Certain coronaviruses are also implicated in causing a common cold.

Pathogens
- Rhinoviruses including:
- Rhinovirus A
- Rhinovirus B
- Rhinovirus C
- Human coronaviruses including:
- Human coronavirus OC43
- Human coronavirus HKU1
- Human coronavirus 229E
- Human coronavirus NL63

Classification
- Human diseases in ICD-11 classification > 12 Diseases of the respiratory system > Upper respiratory tract disorders > CA00  Acute nasopharyngitis
- Genome-based classification of infectious diseases > Viral infections > Infections caused by +ssRNA viruses

Cross-references
- ICD-11: CA00
- MeSH: D003139

References
- Corman VM et al. Hosts and Sources of Endemic Human Coronaviruses. Adv Virus Res 100:163-188 (2018) doi:10.1016/bs.aivir.2018.01.001
- Gaunt ER et al. Epidemiology and clinical presentations of the four human coronaviruses 229E, HKU1, NL63, and OC43 detected over 3 years using a novel multiplex real-time PCR  method. J Clin Microbiol 48:2940-7 (2010) doi:10.1128/JCM.00636-10
- Jacobs SE et al. Human rhinoviruses. Clin Microbiol Rev 26:135-62 (2013) doi:10.1128/CMR.00077-12
